Organism: Pseudomonas paraeruginosa (strain DSM 24068 / PA7) (Pseudomonas aeruginosa (strain PA7))

Sub-pathway: D-glycero-alpha-D-manno-heptose 7-phosphate and D-glycero-beta-D-manno-heptose 7-phosphate from sedoheptulose 7-phosphate
Step 1 of 1: Phosphoheptose isomerase, gene gmhA (PSPA7_4997), UniProt A6VB98, EC 5.3.1.28
  2 D-sedoheptulose 7-phosphate = D-glycero-alpha-D-manno-heptose 7-phosphate + D-glycero-beta-D-manno-heptose 7-phosphate [RHEA:27489]
  Cofactors: Zn(2+)
  Location: Cytoplasm
  Evidence for the pathway: by sequence model

Pathway: D-glycero-D-manno-heptose 7-phosphate biosynthesis (carbohydrate biosynthesis) in Pseudomonas paraeruginosa (strain DSM 24068 / PA7) (Pseudomonas aeruginosa (strain PA7)).
